MIR1256 (Homo sapiens): relations recorded in Comparative Toxicogenomics Database

MIR1256 is affected by Arsenic [PMID 25304211]; benzo[a]pyrene [PMID 27901495]; decabromodiphenyl ether [PMID 34166751].